SynGO synapse annotation of Gnb2
GO-CAM causal activity model. Organism: Rattus norvegicus.
Rationale: Figure 4: Immunoelectron microscopic detection of double immunogold labeling by antisera against VGLUT1 and Gβ2 (GNB2) showed localization of both to synaptic vesicles.. Experimental description: M&M: "Deeply anesthesized rats were sacrificed by decapitation. The cerebellar cortex was immediately removed and cut into small cubes of about 8 mm3" antibody: "The following rabbit polyclonal antisera against G-protein subtypes were used: ... Gβ2 (AS 36; Hinsch et al., 1989) ... All G-protein subtype-specific antisera were characterized for immunocytochemistry with respect to specificity and crossreactivity (Brunk et al., 1999; this paper)."
Gene products: Gnb2

Annotated activities:
1. activity of Gnb2 [PMID 12837624]
   occurs in: synaptic vesicle membrane (part of parallel fiber to Purkinje cell synapse) [PMID 12837624]